Transport systems of one family in the Transporter Classification Database (Putative transport proteins).

Putative holin of 138 aas and 4 TMSs. Belongs to the DUF3054 family.
Example: Putative holin of Natrinema pallidum [Euryarchaea]
Substrates: molecule
Protein: L9Z6H9 - Uncharacterized protein - Natrinema pallidum DSM 3751 - 4 TMS

Putative holin of 138 aas and 4 TMSs; a member of the DUF3054 family
Example: Putative holin of Haloferax volcanii (Halobacterium volcanii) [Archaea]
Substrates: molecule
Protein: HVO_RS18605 (D4GXJ2) - DUF3054 family protein - Haloferax volcanii (strain ATCC 29605 / DSM 3757 / JCM 8879 / NBRC 14742 / NCIMB 2012 / VKM B-1768 / DS2) - 4 TMS

Putative holin of 125 aas and 4 TMSs
Example: Putative holin of Rhodococcus equi [Actinobacteria]
Substrates: molecule
Protein: E9T748 - Uncharacterized protein - Rhodococcus equi ATCC 33707 - 4 TMS

Putative holin of 258 aas and 4 TMSs.
Example: Putative holin of Arabidopsis thaliana [Plants]
Substrates: molecule
Protein: AT1G44920 (Q9LPD7) - Putative uncharacterized protein At1g44920 - Arabidopsis thaliana (Mouse-ear cress) - 4 TMS

Putative holin of 139 aas and 4 TMSs
Example: Putative holin of Chloroflexus aggregans [Chloroflexi]
Substrates: molecule
Protein: B8GB16 - Uncharacterized protein - Chloroflexus aggregans (strain MD-66 / DSM 9485) - 4 TMS

Uncharacterized protein of 138 aas and 4 TMSs.
Example: UP of Micrococcus luteus (Micrococcus lysodeikticus) [Actinobacteria]
Protein: C5CCA2 - Uncharacterized protein - Micrococcus luteus (strain ATCC 4698 / DSM 20030 / JCM 1464 / NBRC 3333 / NCIMB 9278 / NCTC 2665 / VKM Ac-2230) - 4 TMS

Uncharacterized protein of 138 aas and 4 TMSs. The gene is adjacent to two genes enciding a riboflavin uptake porter of the ABC type (Anderson et al. 2015).
Example: UP of Thermobaculum terrenum
Protein: D1CEH0 - Uncharacterized protein - Thermobaculum terrenum (strain ATCC BAA-798 / YNP1) - 4 TMS

Together, these records describe The Putative Bacterial Archaeal Holin (BAH) Family (TC 9.B.185).